Organism: Homo sapiens

Regulation collected from pathway and interaction resources:
AR (Androgen receptor) regulates transcription of [this gene product] [HTRIdb; PMID 20610535]
E2F4 (Transcription factor E2F4) regulates transcription of [this gene product] [HTRIdb; PMID 17531812]
Binding partners, no direction known: CCDC12 [HINT, IntAct, Lit-BM-17; PMID 33961781, 22365833]; CDC5L [HINT, SPIKE; PMID 28076346, 28502770, 29301961, 29360106, 30705154, 30728453, 33007253, 35705093, 36867703, 37165190, 17043677, 17145710]

Intercellular roles and location: intracellular

Target: CRNKL1
Identifier: Q9BZJ0
Protein name: Crooked neck-like protein 1